Model proposing a role for cocaine-induced activation of p38 MAPK/MSK1 signaling pathway in the induction of HIV-1 transcription in macrophages
Cocaine Enhances HIV-1 Transcription in Macrophages by Inducing p38 MAPK Phosphorylation. Chelsie Swepson, et al. Front Microbiol. 2016;7:823. PMC4899462, F9

Model proposing a role for cocaine-induced activation of p38 MAPK/MSK1 signaling pathway in the induction of HIV-1 transcription in macrophages. We propose that cocaine enhances HIV-1 transcription in macrophages by activating the p38 MAPK/MSK1/H3 Ser10 pathway. Specifically, cocaine activates p38 MAPK in macrophages by inducing phosphorylation of p38 MAPK. Consequently, the activated p38 MAPK induces phosphorylation of the downstream effector MSK1. The activated MSK1 then phosphorylates H3 Ser10, which renders the host chromatin accessible to transcription factors that then stimulate HIV-1 transcription. We hypothesize that cocaine-induced increase in HIV-1 transcription may increase the viral load in the CNS thus contributing to the worsening of HIV-1 neuropathogenesis in drug-abusing HIV-1 infected individuals.

Automatic matches of the figure's words to Homo sapiens gene names (unchecked): MAPK1, MAPK3, MAPK11, MAPK12, MAPK13, MAPK14, MAPK8, MAPK9, MAPK10, CRK, AIMP2, GRAP2, AHSA1, POLDIP2, RPS6KA5
